Type: synthetic organic, approved drug

Targets:
1. GPR17 [Gpr17] (antagonist; pIC50 8.9; mouse; PMID 18974869)
2. P2Y12 receptor [P2RY12] (antagonist; pIC50 9.4; human; PMID 12213051)
3. P2Y12 receptor [P2RY12] (antagonist; pIC50 8.0; human; PMID 11502873)
4. P2Y13 receptor [P2RY13] (antagonist; pIC50 8.3; human; PMID 12815166)

Ligand: cangrelor